One subsystem of Nogales2020 - Genome-scale metabolic network of Pseudomonas putida (iJN1462) (BioModels BIOMD0000001093), a genome-scale metabolic model of Pseudomonas putida: 6 reactions and 9 genes.
The model assigns no subsystems; reactions are grouped by the KEGG pathway of their KEGG reaction, so a group may be only a fragment of its pathway.

reaction | equation | compartment | EC | gene rule | PMID
UDP-N-acetylglucosamine 1-carboxyvinyltransferase | Phosphoenolpyruvate + UDP-N-acetyl-D-glucosamine => Phosphate + UDP-N-acetyl-3-O-(1-carboxyvinyl)-D-glucosamine | cytosol | 2.5.1.7 | murA [PP_0964] | -
UDP-N-acetylenolpyruvoylglucosamine reductase | H+ + NADPH + UDP-N-acetyl-3-O-(1-carboxyvinyl)-D-glucosamine => NADP+ + UDP-N-acetylmuramate | cytosol | 1.3.1.98 | murB [PP_1904] or glcD [PP_3745] | -
UDP-N-acetylmuramoyl-L-alanine synthetase | L-Alanine + ATP + UDP-N-acetylmuramate => ADP + H+ + Phosphate + UDP-N-acetylmuramoyl-L-alanine | cytosol | 6.3.2.8 | murC [PP_1338] or mpl [PP_0547] | -
UDP-N-acetylmuramoyl-L-alanyl-D-glutamate synthetase | ATP + D-Glutamate + UDP-N-acetylmuramoyl-L-alanine => ADP + H+ + Phosphate + UDP-N-acetylmuramoyl-L-alanyl-D-glutamate | cytosol | 6.3.2.9 | murD [PP_1335] | -
UDP-N-acetylglucosamine-N-acetylmuramyl-(pentapeptide)pyrophosphoryl-undecaprenol N-acetylglucosamine transferase | UDP-N-acetyl-D-glucosamine + Undecaprenyl-diphospho-N-acetylmuramoyl-L-alanyl-D-glutamyl-meso-2,6-diaminopimeloyl-D-alanyl-D-alanine => H+ + Undecaprenyl-diphospho-N-acetylmuramoyl-(N-acetylglucosamine)-L-ala-D-glu-meso-2,6-diaminopimeloyl-D-ala-D-ala + UDP | cytosol | 2.4.1.227 | murG [PP_1337] | -
D-alanine-D-alanine ligase (reversible) | 2 D-Alanine + ATP <=> ADP + D-Alanyl-D-alanine + H+ + Phosphate | cytosol | 6.3.2.4 | ddlA [PP_4346] or ddlB [PP_1339] | -

Genes: murA, murG, murD, murC, mpl, murB, glcD, ddlA, ddlB

Subsystem: Peptidoglycan biosynthesis